ATP19 (SGD:S000007339)
Organism: Saccharomyces cerevisiae S288C
Type: Gene Ontology causal activity model

Annotated activities:
- ATP19 acts in proton motive force-driven ATP synthesis [PMID 9857174]
- ATP19 acts in protein-containing complex assembly (occurs in mitochondrion; output proton-transporting ATP synthase complex) [PMID 20219971]
Other statements:
- ATP19 (contributes to proton-transporting ATP synthase activity, rotational mechanism) [PMID 9857174]
- ATP19 (located in mitochondrion) [PMID 16823961]
- ATP19 (part of proton-transporting ATP synthase complex) [PMID 9857174]